Organism: Homo sapiens
Assembly: Heterodimer

Components:
1. CEBPD (CCAAT/enhancer-binding protein delta, UniProt P49716), 1 copy
2. BATF (Basic leucine zipper transcriptional factor ATF-like, UniProt Q16520), 1 copy

Evidence: physical interaction evidence used in manual assertion (ECO:0000353); intact:EBI-10892093
References: PMID 28186491, PMID 23661758, PMID 20102225

Complex: bZIP transcription factor complex, BATF-CEBPD
Complex Portal accession: CPX-7009
Also called: CEBPD-BATF transcription factor complex

Transcription factor complex which binds to a specific DNA consensus sequence to regulate transcription. The DNA recognition sequence depends on the composition of the bZIP dimer with the complex either binding to the preferred region of one of the partners or to a novel bZIP cognate site.

Properties: Dimerization is mediated by the basic leucine-zipper (bZIP) 60-80 amino acid domain, consisting of a highly conserved DNA binding basic region and a more diversified leucine zipper dimerization region. The latter domain adopts an alpha helical structure where leucine, or leucine-like, side chains line up on the same side of the helix and interact with the alpha helix of the leucine zipper of the other family member to enable dimer formation. DNA binding specificity appears to be linked to low-affinity binding sites which guide transcription factors to their cognate target sites.

Gene Ontology: regulation of transcription by RNA polymerase II (GO:0006357); nucleus (GO:0005634); RNA polymerase II transcription regulatory region sequence-specific DNA binding (GO:0000977); DNA-binding transcription factor activity, RNA polymerase II-specific (GO:0000981); RNA polymerase II transcription regulator complex (GO:0090575)